Text mining of the figure suggests these Homo sapiens genes: MIR1299, MIR4325, MIR4763, MIR4311, AR, PTEN, CDKN1B, MIR603, BAD, FOXO1, PDGFRB, PDGFA, AKT3, MIR3149, MIR466, CREBBP, GRB2, GSK3B, CCND1, MIR3714, SOS1, IKBKG, KRAS, RAF1, MIR4517, NFKB1, BCL2, MTOR

Caption: Diagrammatic scheme depicting potential survival pathway-related gene targets of the downregulated microRNAs and their signaling pathways in prostate cancer cells. An integrated in silico and computational prediction databases (DIANA-micro T-CDS, miRBase, and TargetScan) were employed to predict potential targets of a subset of highly downregulated miRNAs (>2-fold) in prostate tumors as described in “Material and methods” section. DIANA-miRPath “miRPath v2.0” was used to construct potential key targets in prostate cancer survival pathways. (A color version of this figure is available in the online journal.)
Paper: Identification of microRNA signature and potential pathway targets in prostate cancer. Ahmed A Moustafa, et al. Exp Biol Med (Maywood). 2017 Mar;242(5):536-546. PMC5367651, F4
Pathway figure: Diagrammatic scheme depicting potential survival pathway-related gene targets of the downregulated microRNAs and their signaling pathways in prostate cancer cells
